# THOC1 mutation
KEGG variant 9984v1, Homo sapiens
Type: Loss of function
Gene: THOC1  THO complex subunit 1

Variations
- mutations; OmimVar: 606930

Networks
- Spliceosome (nt06547)

Diseases
- Deafness, autosomal dominant (H00604)

References
- Zhang L et al. THOC1 deficiency leads to late-onset nonsyndromic hearing loss through p53-mediated hair cell apoptosis. PLoS Genet 16:e1008953 (2020) PMID:32776944
